BarH, Non-Heme Diiron Monooxygenase (MITE MITE0000423; uniprot UPI00000C04FF, genpept AAN32982.1)

Cofactors: Ascorbic acid, Fe
BarH performs the terminal oxidative decarboxylation to form fully oxidized, conjugated thiazole ring in the biosynthesis of barbamide

Reaction 1: decarboxylation, dehydrogenation. BarH catalyzes the terminal oxidative decarboxylation and final dehydrogenation that generates a thiazole ring from a thiazoline intermediate during the biosynthesis of barbamide
  COC(CC(=O)N(C)C(Cc1ccccc1)C1=NC(C(=O)O)CS1)CC(C)C(Cl)(Cl)Cl => COC(CC(=O)N(C)C(Cc1ccccc1)c1nccs1)CC(C)C(Cl)(Cl)Cl
  reaction SMARTS: [#6:1]-[#6:2](-[#6:25](-[Cl:28])(-[Cl:27])-[Cl:26])-[#6:3]-[#6:4](-[#8:23]-[#6:24])-[#6:5]-[#6:6](-[#7:8](-[#6:10](-[#6:18]1-[#16:22]-[#6:21]-[#6:20](-[#6](-[#8])=[#8])-[#7:19]=1)-[#6:11]-[#6:12]1:[#6:17]:[#6:16]:[#6:15]:[#6:14]:[#6:13]:1)-[#6:9])=[#8:7]>>[#6:1]-[#6:2](-[#6:25](-[Cl:28])(-[Cl:26])-[Cl:27])-[#6:3]-[#6:4](-[#8:23]-[#6:24])-[#6:5]-[#6:6](-[#7:8](-[#6:10](-[#6:18]1:[#16:22]:[#6:21]:[#6:20]:[#7:19]:1)-[#6:11]-[#6:12]1:[#6:17]:[#6:16]:[#6:15]:[#6:14]:[#6:13]:1)-[#6:9])=[#8:7]
  evidence: In vitro assay; doi:10.1021/acs.orglett.3c04083

References: doi:10.1021/acs.orglett.3c04083, doi:10.1016/S0378-1119(02)00860-0